Pathway figure: Schematic illustration of extracellular oligopeptide metabolism in P
Paper: Exopeptidases and gingipains in Porphyromonas gingivalis as prerequisites for its amino acid metabolism. Takayuki K. Nemoto, et al. Jpn Dent Sci Rev. 2016 Feb;52(1):22-29. PMC5382784, Figure 1
Possible Homo sapiens genes, matched automatically to the figure's text: DPP4, DPP7, PTPA

Caption: Schematic illustration of extracellular oligopeptide metabolism in P. gingivalis. The metabolic pathway of P. gingivalis from the extracellular polypeptides, di- and tri-peptide incorporation, amino acid metabolism, and excretion as short-chain fatty acids, are schematically illustrated , . Amino acids, except for Ser and Thr, are mainly transported as di- and tri-peptides via oligopeptide transporters . Rgp and Kgp are mainly localized on the outer membrane (OM), while DPPs, PtpA, and AOP are located in periplasmic space , , . Scissors indicate peptidases, which cleave peptide bonds at specific positions. Stars represent acylaminoacyl groups at the N-terminus. IM, inner membrane.
